egl-17
Organism: Caenorhabditis elegans

Receptors in cell-cell communication lists:
1. egl-15 (Myoblast growth factor receptor egl-15): listed by Armingol 2022; Canonical RTK-Ras-ERK signaling; secreted; FGF8 to FGF-R; literature supported
2. igcm-4: listed by Armingol 2022; Canonical RTK-Ras-ERK signaling; secreted; FGF8 to FGFR; putative based on data